Organism: Mus musculus
Assembly: Homodimer

Components:
- Cd8a (T-cell surface glycoprotein CD8 alpha chain, UniProt P01731), 2 copies

PDB structures: 2arj
Evidence: physical interaction evidence used in manual assertion (ECO:0000353); intact:EBI-7541388
References: PMID 22081144, PMID 16356863

Complex: CD8alpha-alpha complex
Complex Portal accession: CPX-6742
Also called: CD8alphaalpha complex; CD8A homodimer; CD8aa complex

Integral membrane glycoprotein coreceptor complex that plays an essential role in the immune response and serves multiple functions in responses against both external and internal attacks. In T-cells, functions primarily as a T-cell receptor (TCR) coreceptor for the peptide-bound MHC (pMHC) class I complex. Interacts with the pMHC class I complex via its extracellular immunoglobulin domains, and potentially enhances TCR-pMHC binding of low-affinity TCRs. In turn, recruits the intracellular Src kinase Lck (P06240) to the vicinity of the TCR complex. Lck then initiates different intracellular signaling pathways by phosphorylating various substrates ultimately leading to lymphokine production, motility, adhesion and activation of cytotoxic T-lymphocytes (CTLs). This mechanism enables CTLs to recognize and eliminate infected cells and tumour cells. Additionally, plays a critical role in thymic selection of CD8+ T-cells. CD8aa complex is a weaker co-receptor than the related CD8ab (CPX-6702) complex. Both may occur on the same cells.

Gene Ontology: plasma membrane (GO:0005886); adaptive immune response (GO:0002250); T cell receptor signaling pathway (GO:0050852); activating MHC class I receptor activity (GO:0032397); receptor complex (GO:0043235); T cell activation (GO:0042110); coreceptor activity (GO:0015026); MHC class I protein complex binding (GO:0023024)